eef2k (ZFIN:ZDB-GENE-020916-2)
GO-CAM causal activity model. Organism: Danio rerio.

Annotated activities:
- eef2k acts causally upstream of or within cerebellum vasculature development [PMID 28429770]